Proposed model for 17Beta-estradiol effect on human MMP-2 promoter activity mediated by ERA and MAP Kinase-ERK1/2 signalling pathway
17β-Estradiol inhibits matrix metalloproteinase-2 transcription via MAP kinase in fibroblasts. Shokoufeh Mahmoodzadeh, et al. Cardiovasc Res. 2010 Mar 1;85(4):719-728. PMC2819834, Figure 6

Proposed model for 17β-estradiol effect on human MMP-2 promoter activity mediated by ERα and MAP Kinase-ERK1/2 signalling pathway. Activation of ERα and MAP Kinase-ERK1/2 signalling pathway by 17β-estradiol mediates phosphorylation of the transcription factor Elk-1. The binding of phosphorylated Elk-1 leads to recruitment of co-repressor(s) and results into down-regulation of MMP-2 transcriptional activity. ICI 182,780 and PD98059 inhibit the 17β-estradiol mediated phosphorylation of Elk-1 by blocking estrogen receptors and MAPK-ERK1/2 pathway, resulting in normal MMP2-promoter activity.
